Pathway figure: The core Notch signalling pathway
Paper: Epidermal Notch signalling: differentiation, cancer and adhesion. Fiona M Watt, et al. Curr Opin Cell Biol. 2008 Apr;20(2):171-179. PMC2324124, F1
Candidate Homo sapiens genes, from OCR of the figure and alias matching: HES1, ADAM17, RBPJ, HEY1

Caption: The core Notch signalling pathway. ICD: intracellular domain; MAML: Mastermind-like. Based on reference [].
